SynGO synapse annotation of Il1rap
GO-CAM causal activity model. Organism: Mus musculus.
Rationale: Fig.9 PTPδ induces postsynaptic differentiation through IL-1RAcPb (shown with PTPδA3-ECD-Fc beads on neurons of wild-type (Il1rap+/+) and IL-1RAcP knock-out (Il1rap-/-) mice) 3/11/2017 Pim - The role of IL-1RAcPb is studied via a Il1rap KO animal and rescue with overexpression of IL-1RAcP or IL-1RAcPb. Only IL-1RAcPb was able to rescue the phenotype of defective postsynaptic differentiation.. Experimental description: - Cells are of mouse species: "Cell cultures, transfection, and coculture assay. Primary cortical cultures were prepared from mice at postnatal day 0 (P0) essentially as described previously"

Annotated activities:
1. activity of Il1rap [cell-based assay, confocal microscopy, knockout, over expression analysis: PMID 22357843]
   part of: regulation of postsynaptic density assembly (occurs in glutamatergic synapse (part of cerebral cortex)) [PMID 22357843]

Gene products: Il1rap